xylometazoline
Homo sapiens, Comparative Toxicogenomics Database, MeSH C009695

Xylometazoline binds to protein:
- ADRA1A, ADRA1B, ADRA1D, ADRA2A, ADRA2C (PMID 20030735)

Interactions in context:
- xylometazoline inhibits the reaction [ADRA1A protein binds to Prazosin] (PMID 20030735)
- xylometazoline inhibits the reaction [ADRA1B protein binds to Prazosin] (PMID 20030735)
- xylometazoline inhibits the reaction [ADRA1D protein binds to Prazosin] (PMID 20030735)
- xylometazoline inhibits the reaction [ADRA2A protein binds to 2-methoxyidazoxan] (PMID 20030735)
- xylometazoline binds to and results in increased activity of ADRA2B protein (PMID 20030735)
- [xylometazoline binds to and results in increased activity of ADRA2B protein] which results in increased abundance of Calcium (PMID 20030735)
- xylometazoline inhibits the reaction [ADRA2B protein binds to 2-methoxyidazoxan] (PMID 20030735)
- xylometazoline inhibits the reaction [ADRA2C protein binds to 2-methoxyidazoxan] (PMID 20030735)
- xylometazoline inhibits the reaction [SLC22A2 protein results in increased uptake of 4-(4-dimethylaminostyryl)-1-methylpyridinium] (PMID 21599003)
